Gly-Pro (Homo sapiens): relations recorded in Recon X
These relations were computed from reaction records, so a cited paper may support only one of the underlying steps.

Gly-Pro is produced from L-proline [PMID 2317925, 14580160, 18340504]; glycine [PMID 2317925, 14580160, 18340504].
Gly-Pro is used to produce L-proline [PMID 2317925, 14580160, 18340504]; glycine [PMID 2317925, 14580160, 18340504].